# PLA2G2A, phospholipase A2, group IIA (platelets, synovial fluid) (Homo sapiens)

Lipid-related gene in the LIPID MAPS Proteome Database (LMP006705). Gene ID 5320. UniProt P14555.

Synonyms: MOM1; PLA2; PLA2B; PLA2L; PLA2S; PLAS1; sPLA2
Map Location: 1p35
EC Number: 3.1.1.4
Summary: The protein encoded by this gene is a member of the phospholipase A2 family (PLA2). PLA2s constitute a diverse family of enzymes with respect to sequence, function, localization, and divalent cation requirements. This gene product belongs to group II, which contains secreted form of PLA2, an extracellular enzyme that has a low molecular mass and requires calcium ions for catalysis. It catalyzes the hydrolysis of the sn-2 fatty acid acyl ester bond of phosphoglycerides, releasing free fatty acids and lysophospholipids, and thought to participate in the regulation of the phospholipid metabolism in biomembranes. Several alternatively spliced transcript variants with different 5' UTRs have been found for this gene.[provided by RefSeq, Sep 2009]
Catalytic Activity: Phosphatidylcholine + H(2)O = 1- acylglycerophosphocholine + a carboxylate. {ECO
Cofactor: Name=Ca(2+); Xref=ChEBI
Function: Thought to participate in the regulation of the phospholipid metabolism in biomembranes including eicosanoid biosynthesis. Catalyzes the calcium-dependent hydrolysis of the 2- acyl groups in 3-sn-phosphoglycerides.
Similarity: Belongs to the phospholipase A2 family.
Subcellular Location: Membrane; Peripheral membrane protein.
KEGG pathways: Ras signaling pathway
GO function: calcium-dependent phospholipase A2 activity (TAS); calcium ion binding (IEA); phospholipase A2 activity (IDA); phospholipid binding (IDA)
GO process: defense response to Gram-positive bacterium (TAS); glycerophospholipid biosynthetic process (TAS); lipid catabolic process (IEA); low-density lipoprotein particle remodeling (TAS); negative regulation of epithelial cell proliferation (IEA); phosphatidic acid biosynthetic process (TAS); phosphatidic acid metabolic process (IDA); phosphatidylcholine acyl-chain remodeling (TAS); phosphatidylethanolamine acyl-chain remodeling (TAS); phosphatidylglycerol acyl-chain remodeling (TAS); phosphatidylinositol acyl-chain remodeling (TAS); phosphatidylserine acyl-chain remodeling (TAS); phospholipid metabolic process (IDA); positive regulation of inflammatory response (TAS); positive regulation of macrophage derived foam cell differentiation (TAS); small molecule metabolic process (TAS); somatic stem cell maintenance (IEA)
GO component: endoplasmic reticulum (IDA); endoplasmic reticulum membrane (TAS); extracellular region (TAS); extracellular space (IDA); extracellular vesicular exosome (IDA); mitochondrion (IEA); secretory granule (IEA)
Domains: Phospholipase A2; Phospholipase A2 domain; Phospholipase A2, active site